References for The Metal Ion (Mn2+-iron) Transporter (Nramp) Family (TC 2.A.55)
============================================================

Ahmad, F., Y. Luo, H. Yin, Y. Zhang, and Y. Huang. (2022). Identification and analysis of iron transporters from the fission yeast Schizosaccharomyces pombe. Arch. Microbiol. 204: 152.
Assanasen, C., C. Mineo, D. Seetharam, I.S. Yuhanna, Y.L. Marcel, M.A. Connelly, D.L. Williams, M. de la Llera-Moya, P.W. Shaul, and D.L. Silver. (2005). Cholesterol binding, efflux, and a PDZ-interacting domain of scavenger receptor-BI mediate HDL-initiated signaling. J Clin Invest 115: 969-977.
Au, C., A. Benedetto, J. Anderson, A. Labrousse, K. Erikson, J.J. Ewbank, and M. Aschner. (2009). SMF-1, SMF-2 and SMF-3 DMT1 orthologues regulate and are regulated differentially by manganese levels in C. elegans. PLoS One 4: e7792.
Bai, S.P., L. Lu, X.G. Luo, and B. Liu. (2008). Cloning, sequencing, characterization, and expressions of divalent metal transporter one in the small intestine of broilers. Poult Sci 87: 768-776.
Banerjee, S. and R. Datta. (2020). Leishmania infection triggers hepcidin-mediated proteasomal degradation of Nramp1 to increase phagolysosomal iron availability. Cell Microbiol e13253. [Epub: Ahead of Print]
Bardou-Jacquet, E., M.L. Island, A.M. Jouanolle, L. Détivaud, N. Fatih, M. Ropert, E. Brissot, A. Mosser, H. Maisonneuve, P. Brissot, and O. Loréal. (2011). A novel N491S mutation in the human SLC11A2 gene impairs protein trafficking and in association with the G212V mutation leads to microcytic anemia and liver iron overload. Blood Cells Mol Dis 47: 243-248.
Beaumont, C., J. Delaunay, G. Hetet, B. Grandchamp, M. de Montalembert, and G. Tchernia. (2006). Two new human DMT1 gene mutations in a patient with microcytic anemia, low ferritinemia, and liver iron overload. Blood 107: 4168-4170.
Bozzi, A.T., A.L. McCabe, B.C. Barnett, and R. Gaudet. (2019). Transmembrane helix 6b links proton- and metal-release pathways and drives conformational change in an Nramp-family transition metal transporter. J. Biol. Chem. [Epub: Ahead of Print]
Bozzi, A.T., C.M. Zimanyi, J.M. Nicoludis, B.K. Lee, C.H. Zhang, and R. Gaudet. (2019). Structures in multiple conformations reveal distinct transition metal and proton pathways in an Nramp transporter. Elife 8:.
Bozzi, A.T., L.B. Bane, W.A. Weihofen, A. Singharoy, E.R. Guillen, H.L. Ploegh, K. Schulten, and R. Gaudet. (2016). Crystal Structure and Conformational Change Mechanism of a Bacterial Nramp-Family Divalent Metal Transporter. Structure. [Epub: Ahead of Print]
Burge, E.J., D.T. Gauthier, C.A. Ottinger, and P.A. Van Veld. (2004). Mycobacterium-inducible Nramp in striped bass (Morone saxatilis). Infect. Immun. 72: 1626-1636.
Cailliatte R., Schikora A., Briat JF., Mari S. and Curie C. (2010). High-affinity manganese uptake by the metal transporter NRAMP1 is essential for Arabidopsis growth in low manganese conditions. Plant Cell. 22(3):904-17.
Cao, Z.Z., X.Y. Lin, Y.J. Yang, M.Y. Guan, P. Xu, and M.X. Chen. (2019). Gene identification and transcriptome analysis of low cadmium accumulation rice mutant (lcd1) in response to cadmium stress using MutMap and RNA-seq. BMC Plant Biol 19: 250.
Cellier, M.F. (2012). Nramp: from sequence to structure and mechanism of divalent metal import. Curr Top Membr 69: 249-293.
Cellier, M.F.M. (2023). Slc11 Synapomorphy: A Conserved 3D Framework Articulating Carrier Conformation Switch. Int J Mol Sci 24:.
Chen, S.L., M.Y. Xu, X.S. Ji, and G.C. Yu. (2004). Cloning and characterisation of natural resistance associated macrophage protein (Nramp) cDNA from red sea bream (Pagrus major). Fish Shellfish Immunol 17: 305-313.
Chen, S.L., Y.X. Zhang, J.Y. Xu, L. Meng, Z.X. Sha, and G.C. Ren. (2007). Molecular cloning, characterization and expression analysis of natural resistance associated macrophage protein (Nramp) cDNA from turbot (Scophthalmus maximus). Comp Biochem Physiol B Biochem Mol Biol 147: 29-37.
Chen, X.-Z., J.-B. Peng, A. Cohen, H. Nelson, N. Nelson, and M.A. Hediger. (1999). Yeast SMF1 mediates H+-coupled iron uptake with concomitant uncoupled cation currents. J. Biol. Chem. 274: 35089-35094.
Cheng, X. and H. Wang. (2012). Multiple targeting motifs direct NRAMP1 into lysosomes. Biochem. Biophys. Res. Commun. 419: 578-583.
Chua, A.C. and E.H. Morgan. (1997). Manganese metabolism is impaired in the Belgrade laboratory rat. J Comp Physiol [B] 167: 361-369.
Cohen, A., H. Nelson, and N. Nelson. (2000). The family of SMF metal ion transporters in yeast cells. J. Biol. Chem. 275: 33388-33394.
Courville, P., R. Chaloupka, F. Veyrier, and M.F.M. Cellier. (2004). Determination of transmembrane topology of the Escherichia coli natural resistance-associated macrophage protein (Nramp) ortholog. J. Biol. Chem. 279: 3318-3326.
Culotta, V.C., M. Yang, and M.D. Hall. (2005). Manganese transport and trafficking: lessons learned from Saccharomyces cerevisiae. Eukaryot. Cell 4: 1159-1165.
Czachorowski M., Lam-Yuk-Tseung S., Cellier M. and Gros P. (2009). Transmembrane topology of the mammalian Slc11a2 iron transporter. Biochemistry. 48(35):8422-34.
Ding D., Salvi R. and Roth JA. (2014). Cellular localization and developmental changes of the different isoforms of divalent metal transporter 1 (DMT1) in the inner ear of rats. Biometals. 27(1):125-34.
Eide, D. and M.L. Guerinot. (1997). Metal ion uptake in eukaryotes. ASM News 63: 199-205.
Fasani, E., G. DalCorso, G. Zorzi, C. Agrimonti, R. Fragni, G. Visioli, and A. Furini. (2021). Overexpression of ZNT1 and NRAMP4 from the Ni Hyperaccumulator Population Monte Prinzera in Perturbs Fe, Mn, and Ni Accumulation. Int J Mol Sci 22:.
Fejes, B., J.P. Ouedraogo, E. Fekete, E. Sándor, M. Flipphi, &.#.1.9.3.;. Soós, &.#.1.9.3.;.P. Molnár, B. Kovács, C.P. Kubicek, A. Tsang, and L. Karaffa. (2020). The effects of external Mn concentration on hyphal morphology and citric acid production are mediated primarily by the NRAMP-family transporter DmtA in Aspergillus niger. Microb Cell Fact 19: 17.
Fleming, M.D., C.C.I. Trenor, M.A. Su, D. Foernzler, D.R. Beier, W.F. Dietrich, and N.C. Andrews. (1997). Microcytic anaemia mice have a mutation in Nramp2, a candidate iron transporter gene. Nat. Genet. 16: 383-386.
Fleming, M.D., M.A. Romano, M.A. Su, L.M. Garrick, M.D. Garrick, and N.C. Andrews. (1998). Nramp2 is mutated in the anemic Belgrade (b) rat: evidence of a role for Nramp2 in endosomal iron transport. Proc. Natl. Acad. Sci. USA 95: 1148-1153.
Garrick, M.D., K.G. Dolan, C. Horbinski, A.J. Ghio, D. Higgins, M. Porubcin, E.G. Moore, L.N. Hainsworth, J.N. Umbreit, M.E. Conrad, L. Feng, A. Lis, J.A. Roth, S. Singleton, and L.M. Garrick. (2003). DMT1: a mammalian transporter for multiple metals. Biometals 16: 41-54.
Girardi, E., A. César-Razquin, S. Lindinger, K. Papakostas, J. Konecka, J. Hemmerich, S. Kickinger, F. Kartnig, B. Gürtl, K. Klavins, V. Sedlyarov, A. Ingles-Prieto, G. Fiume, A. Koren, C.H. Lardeau, R. Kumaran Kandasamy, S. Kubicek, G.F. Ecker, and G. Superti-Furga. (2020). A widespread role for SLC transmembrane transporters in resistance to cytotoxic drugs. Nat Chem Biol 16: 469-478.
Gunshin, H., B. Mackenzie, U.V. Berger, Y. Gunshin, M.F. Romero, W.F. Boron, S. Nussberger, J.L. Gollan, and M.A. Hediger. (1997). Cloning and characterization of a mammalian proton-coupled metal-ion transporter. Nature 388: 482-488.
Gunshin, H., Y. Fujiwara, A.O. Custodio, C. Direnzo, S. Robine, and N.C. Andrews. (2005). Slc11a2 is required for intestinal iron absorption and erythropoiesis but dispensable in placenta and liver. J Clin Invest 115: 1258-1266.
Haemig, H.A., P.J. Moen, and R.J. Brooker. (2010). Evidence that highly conserved residues of transmembrane segment 6 of Escherichia coli MntH are important for transport activity. Biochemistry 49: 4662-4671.
Hohle, T.H. and M.R. O'Brian. (2009). The mntH gene encodes the major Mn2+ transporter in Bradyrhizobium japonicum and is regulated by manganese via the Fur protein. Mol. Microbiol. 72: 399-409.
Hug, L.A., B.J. Baker, K. Anantharaman, C.T. Brown, A.J. Probst, C.J. Castelle, C.N. Butterfield, A.W. Hernsdorf, Y. Amano, K. Ise, Y. Suzuki, N. Dudek, D.A. Relman, K.M. Finstad, R. Amundson, B.C. Thomas, and J.F. Banfield. (2016). A new view of the tree of life. Nat Microbiol 1: 16048.
Ilyechova, E.Y., E. Bonaldi, I.A. Orlov, E.A. Skomorokhova, L.V. Puchkova, and M. Broggini. (2019). CRISP-R/Cas9 Mediated Deletion of Copper Transport Genes CTR1 and DMT1 in NSCLC Cell Line H1299. Biological and Pharmacological Consequences. Cells 8:.
Karlinsey, J.E., M.E. Maguire, L.A. Becker, M.L. Crouch, and F.C. Fang. (2010). The phage shock protein PspA facilitates divalent metal transport and is required for virulence of Salmonella enterica sv. Typhimurium. Mol. Microbiol. 78: 669-685.
Kehres, D.G., A. Janakiraman, J.M. Slauch, and M.E. Maguire. (2002). Regulation of Salmonella enterica serovar Typhimurium mntH transcription by H2O2, Fe2+, and Mn2+. J. Bacteriol. 184: 3151-3158.
Kehres, D.G., M.L. Zaharik, B.B. Finlay, and M.E. Maguire. (2000). The NRAMP proteins of Salmonella typhimurium and Escherichia coli are selective manganese transporters involed in the response to reactive oxygen. Mol. Microbiol. 36: 1085-1100.
Kozak, K. and D.M. Antosiewicz. (2025). NRAMP family in plants: Contribution to cadmium accumulation. Biochim. Biophys. Acta. Mol. Cell Res 120056. [Epub: Ahead of Print]
Kwong, R.W., J.A. Andrés, and S. Niyogi. (2010). Molecular evidence and physiological characterization of iron absorption in isolated enterocytes of rainbow trout (Oncorhynchus mykiss): implications for dietary cadmium and lead absorption. Aquat Toxicol 99: 343-350.
Lane, D.J. and D.R. Richardson. (2014). Chaperone turns gatekeeper: PCBP2 and DMT1 form an iron-transport pipeline. Biochem. J. 462: e1-3.
Lanquar, V., F. Lelièvre, S. Bolte, C. Hamès, C. Alcon, D. Neumann, G. Vansuyt, C. Curie, A. Schröder, U. Krämer, H. Barbier-Brygoo, and S. Thomine. (2005). Mobilization of vacuolar iron by AtNRAMP3 and AtNRAMP4 is essential for seed germination on low iron. EMBO. J. 24: 4041-4051.
Lanquar, V., M.S. Ramos, F. Lelièvre, H. Barbier-Brygoo, A. Krieger-Liszkay, U. Krämer, and S. Thomine. (2010). Export of vacuolar manganese by AtNRAMP3 and AtNRAMP4 is required for optimal photosynthesis and growth under manganese deficiency. Plant Physiol. 152: 1986-1999.
Li, D., Y. Chen, B. Zhang, X. Heng, J. Yin, P. Zhao, N. Sun, and C. Shao. (2025). Praeruptorin A screened by a ferrous ion probe inhibited DMT1 and ferroptosis to attenuate Doxorubicin-induced cardiomyopathy. Eur J Med Chem 283: 117108.
Li, J., L. Wang, L. Wang, and F. Li. (2012). Structure and transmembrane topology of slc11a1 TMD1-5 in lipid membranes. Biopolymers 98: 224-233.
Li, J., Y. Duan, Z. Han, X. Shang, K. Zhang, Z. Zou, Y. Ma, F. Li, W. Fang, and X. Zhu. (2021). Genome-Wide Identification and Expression Analysis of the Family Genes in Tea Plant (). Plants (Basel) 10:.
Lin, Z., J.A. Fernández-Robledo, M.F. Cellier, and G.R. Vasta. (2011). The natural resistance-associated macrophage protein from the protozoan parasite Perkinsus marinus mediates iron uptake. Biochemistry 50: 6340-6355.
Ma, J., S. Li, N. Pehlivan, S. Zaman, and A. Anwar. (2025). Genome-wide identification and evolutionary analysis of NRAMP family genes in tomato (Solanum lycopersicum L.) under cadmium and salt stress. BMC Genomics 26: 759.
Makui, H., E. Roig, S.T. Cole, J.D. Helmann, P. Gros, and M.F.M. Cellier. (2000). Identification of the Escherichia coli K-12 Nramp orthologue (MntH) as a selective divalent metal ion transporter. Mol. Microbiol. 35: 1065-1078.
Mani, A. and K. Sankaranarayanan. (2018). In Silico Analysis of Natural Resistance-Associated Macrophage Protein (NRAMP) Family of Transporters in Rice. Protein J 37: 237-247.
Mani, M.S., V.L. Dsouza, and H.S. Dsouza. (2021). Evaluation of divalent metal transporter 1 (DMT1) (rs224589) polymorphism on blood lead levels of occupationally exposed individuals. Toxicol Lett 353: 13-19. [Epub: Ahead of Print]
Mizuno, T., K. Usui, K. Horie, S. Nosaka, N. Mizuno, and H. Obata. (2005). Cloning of three ZIP/Nramp transporter genes from a Ni hyperaccumulator plant Thlaspi japonicum and their Ni2+-transport abilities. Plant Physiol. Biochem 43: 793-801.
Nam H., Wang CY., Zhang L., Zhang W., Hojyo S., Fukada T. and Knutson MD. (2013). ZIP14 and DMT1 in the liver, pancreas, and heart are differentially regulated by iron deficiency and overload: implications for tissue iron uptake in iron-related disorders. Haematologica. 98(7):1049-57.
Neves, J.V., J.M. Wilson, H. Kuhl, R. Reinhardt, L.F. Castro, and P.N. Rodrigues. (2011). Natural history of SLC11 genes in vertebrates: tales from the fish world. BMC Evol Biol 11: 106.
Nevo, Y. (2007). Site-directed mutagenesis investigation of coupling properties of metal ion transport by DCT1. Biochim. Biophys. Acta. 1778(1):334-341.
Ogura, M., M. Matsutani, K. Asai, and M. Suzuki. (2023). Glucose controls manganese homeostasis through transcription factors regulating known and newly-identified manganese transporter genes in Bacillus subtilis. J. Biol. Chem. 105069. [Epub: Ahead of Print]
Patzer, S.I. and K. Hantke. (2001). Dua1 repression by Fe2+-Fur and Mn2+-MntR of the mntH gene, encoding an NRAMP-like Mn2+ transporter in Escherichia coli. J. Bacteriol. 183: 4806-4813.
Peracino, B., C. Wagner, A. Balest, A. Balbo, B. Pergolizzi, A.A. Noegel, M. Steinert, and S. Bozzaro. (2006). Function and mechanism of action of Dictyostelium Nramp1 (Slc11a1) in bacterial infection. Traffic 7: 22-38.
Peracino, B., S. Buracco, and S. Bozzaro. (2013). The Nramp (Slc11) proteins regulate development, resistance to pathogenic bacteria and iron homeostasis in Dictyostelium discoideum. J Cell Sci 126: 301-311.
Peracino, B., V. Monica, L. Primo, E. Bracco, and S. Bozzaro. (2022). Iron metabolism in the social amoeba Dictyostelium discoideum: A role for ferric chelate reductases. Eur J. Cell Biol. 101: 151230. [Epub: Ahead of Print]
Picard, V., G. Govoni, N. Jabado, and P. Gros. (2000). Nramp 2 (DCT1/DMT1) expressed at the plasma membrane transports iron and other divalent cations into a calcein-accessible cytoplasmic pool. J. Biol. Chem. 275: 35738-35745.
Pinner, E., S. Gruenheid, M. Raymond. and P. Gros. (1997). Functional complementation of the yeast divalent cation transporter family SMF by NRAMP2, a member of the mammalian natural resistance-associated macrophage protein family. J. Biol. Chem. 272: 28933-28938.
Portnoy, M.E., X.F. Liu, and V.C. Culotta. (2000). Saccharomyces cerevisiae expresses three functionally distinct homologues of the NRAMP family of metal transporters. Mol. Cell Biol. 20: 7893-7902.
Que, Q. and J.D. Helmann. (2000). Manganese homeostasis in Bacillus subtilis is regulated by MntR, a bifunctional regulator related to the diphtheria toxin repressor family of proteins. Mol. Microbiol. 35: 1454-1468.
Reboul, E. (2013). Absorption of vitamin A and carotenoids by the enterocyte: focus on transport proteins. Nutrients 5: 3563-3581.
Rosakis, A. and W. Köster. (2005). Divalent metal transport in the green microalga Chlamydomonas reinhardtii is mediated by a protein similar to prokaryotic Nramp homologues. Biometals 18: 107-120.
Rose, P.P., S.L. Hanna, A. Spiridigliozzi, N. Wannissorn, D.P. Beiting, S.R. Ross, R.W. Hardy, S.A. Bambina, M.T. Heise, and S. Cherry. (2011). Natural resistance-associated macrophage protein is a cellular receptor for sindbis virus in both insect and mammalian hosts. Cell Host Microbe 10: 97-104.
Sibthorpe, D., A.M. Baker, B.J. Gilmartin, J.M. Blackwell, and J.K. White. (2004). Comparative analysis of two slc11 (Nramp) loci in Takifugu rubripes. DNA Cell Biol 23: 45-58.
Stimpson, H.E., M.J. Lewis, and H.R. Pelham. (2006). Transferrin receptor-like proteins control the degradation of a yeast metal transporter. EMBO. J. 25: 662-672.
Supek, F., L. Supekova, H. Nelson, and N. Nelson. (1996). A yeast manganese transporter related to the macrophage protein involved in conferring resistance to mycobacteria. Proc. Natl. Acad. Sci. USA 93: 5105-5110.
Tabuchi, M., T. Yoshimori, K. Yamaguchi, T. Yoshida, and F. Kishi. (2000). Human NRAMP2/DMT1, which mediates iron transport across endosomal membranes, is localized to late endosomes and lysosomes in Hep-2 cells. J. Biol. Chem. 29: 22220-22228.
Techau, M.E., J. Valdez-Taubas, J.F. Popoff, R. Francis, M. Seaman, and J.M. Blackwell. (2007). Evolution of differences in transport function in slc11a family members. J. Biol. Chem. 282: 35646-35656.
Triantaphyllopoulos, K.A., F.A. Baltoumas, and S.J. Hamodrakas. (2019). Structural characterization and molecular dynamics simulations of the caprine and bovine solute carrier family 11 A1 (SLC11A1). J Comput Aided Mol Des 33: 265-285.
Tsuji, Y. (2020). Transmembrane protein western blotting: Impact of sample preparation on detection of SLC11A2 (DMT1) and SLC40A1 (ferroportin). PLoS One 15: e0235563.
Ueki, T., N. Furuno, and H. Michibata. (2011). A novel vanadium transporter of the Nramp family expressed at the vacuole of vanadium-accumulating cells of the ascidian Ascidia sydneiensis samea. Biochim. Biophys. Acta. 1810: 457-464.
VanDuyn, N., R. Settivari, J. LeVora, S. Zhou, J. Unrine, and R. Nass. (2013). The metal transporter SMF-3/DMT-1 mediates aluminum-induced dopamine neuron degeneration. J Neurochem 124: 147-157.
Vatansever, R., E. Filiz, and I.I. Ozyigit. (2016). In silico analysis of Mn transporters (NRAMP1) in various plant species. Mol Biol Rep 43: 151-163.
Wang, D., Y. Song, J. Li, C. Wang, and F. Li. (2011). Structure and metal ion binding of the first transmembrane domain of DMT1. Biochim. Biophys. Acta. 1808: 1639-1644.
Wang, Z., Y. Zhang, C. Cao, J. Liu, Y. Deng, Z. Zhang, and C. Wang. (2023). TaNRAMP3 is essential for manganese transport in Triticum aestivum. Stress Biol 3: 41.
Wei YF., Li T., Li LF., Wang JL., Cao GH. and Zhao ZW. (2016). Functional and transcript analysis of a novel metal transporter gene EpNramp from a dark septate endophyte (Exophiala pisciphila). Ecotoxicol Environ Saf. 124:363-8.
Wei, W., T. Chai, Y. Zhang, L. Han, J. Xu, and Z. Guan. (2009). The Thlaspi caerulescens NRAMP homologue TcNRAMP3 is capable of divalent cation transport. Mol Biotechnol 41: 15-21.
Wessling-Resnick, M. (2000). Iron transport. Annu. Rev. Nutr. 20: 129-151.
West, A.H., D.J. Clark, J. Martin, W. Neupert, F.-U. Hartl, and A.L. Horwich. (1992). Two related genes encoding extremely hydrophobic proteins suppress a lethal mutation in the yeast mitochondrial processing enhancing protein. J. Biol. Chem. 267: 24625-24633.
Xia, J., N. Yamaji, and J.F. Ma. (2011). Further characterization of an aluminum influx transporter in rice. Plant Signal Behav 6: 160-163.
Xia, J., N. Yamaji, T. Kasai, and J.F. Ma. (2010). Plasma membrane-localized transporter for aluminum in rice. Proc. Natl. Acad. Sci. USA 107: 18381-18385.
Xu, H., X. Liu, J. Xia, T. Yu, Y. Qu, H. Jiang, and J. Xie. (2018). Activation of NMDA receptors mediated iron accumulation via modulating iron transporters in Parkinson''s disease. FASEB J. fj201800060RR. [Epub: Ahead of Print]
Zhang, Y., R. Ding, Y. Zhang, J. Qi, W. Cao, L. Deng, L. Zhou, Y. Ye, Y. Xue, and E. Liu. (2024). Dysfunction of DMT1 and miR-135b in the gut-testis axis in high-fat diet male mice. Genes Nutr 19: 1.
Zhang, Y., Z. Wang, Y. Liu, T. Zhang, J. Liu, Z. You, P. Huang, Z. Zhang, and C. Wang. (2022). Plasma Membrane-associated Calcium Signaling Modulates Cadmium Transport. New Phytol. [Epub: Ahead of Print]
Zhang, Z., D. Fu, D. Xie, Z. Wang, Y. Zhao, X. Ma, P. Huang, C. Ju, and C. Wang. (2023). CBL1/9-CIPK23-NRAMP1 axis regulates manganese toxicity. New Phytol. [Epub: Ahead of Print]